D-Xylose (cpd26831) in ModelSEED biochemistry

formula C5H10O5, charge 0, mass 150.0; SMILES O=C[C@H](O)[C@@H](O)[C@H](O)CO; InChIKey PYMYPHUHKUWMLA-VPENINKCSA-N

Synonyms: (+)-xylose; aldehydo-D-xylose; linear D-xylose

MetaCyc CPD-15377, D-Xylose; BiGG xyl__D

Formed in:
- Xylitol + NAD-P-OR-NOP <=> H+ + D-Xylose + NADH-P-OR-NOP (rxn21627, EC 1.1.1.307)
- NADP + Xylitol <=> NADPH + H+ + D-Xylose (rxn25136, EC 1.1.1.307)
- H2O [inside] + ATP [inside] + D-Xylose [outside] => ADP [inside] + Phosphate [inside] + H+ [inside] + D-Xylose [inside] (rxn43782, EC 7.5.2.k)
- H+ [outside] + D-Xylose [outside] <=> H+ [inside] + D-Xylose [inside] (rxn46366)
- NAD + Xylitol <=> NADH + H+ + D-Xylose (rxn59075)
Consumed in:
- D-Xylose <=> D-Lyxulose (rxn27445, EC 5.3.1.5)
- H2O + NAD + D-Xylose => NADH + 2 H+ + D-xylonate (rxn41205)
- D-Xylose <=> Xylose (rxn46630)